Data on one enzyme class from the literature (BRENDA) (part 10 of 24)

Inhibitors (-) (continued):
- Mycophenolic acid; Homo sapiens [Faugaret 2009]
- N,4-dimethyl-3-[2-[(1-methylethyl)amino]-6-oxo-4,6-dihydro-5H-pyrrolo[3,4-d][1,3]thiazol-5-yl]benzamide (inhibition of p38alpha MAP kinase); Homo sapiens [Hynes 2008]
- N,4-dimethyl-3-[6-oxo-2-(propylamino)-4,6-dihydro-5H-pyrrolo[3,4-d][1,3]thiazol-5-yl]benzamide (inhibition of p38alpha MAP kinase); Homo sapiens [Hynes 2008]
- N,6-dimethyl-7-(1-((R)-3-methylmorpholino)phthalazin-6-yl)-benzo[d]isoxazol-3-amine; Homo sapiens [Pettus 2008]
- N,6-dimethyl-7-(1-((S)-3-methylmorpholino)phthalazin-6-yl)-benzo[d]isoxazol-3-amine; Homo sapiens [Pettus 2008]
- N-(1,2-dimethylpropyl)-4-[2-(methylsulfanyl)-4-[3-(trifluoromethyl)phenyl]-1H-imidazol-5-yl]pyridin-2-amine; Homo sapiens [Laufer 2008]
- N-(1,2-dimethylpropyl)-4-[3-(4-fluorophenyl)-6,7-dimethylquinoxalin-2-yl]pyridin-2-amine; Mus musculus [Koch 2010]
- N-(1,2-dimethylpropyl)-4-[4-(4-fluorophenyl)-2-(methylsulfanyl)-1H-imidazol-5-yl]pyridin-2-amine; Homo sapiens [Laufer 2008]
- N-(1,2-diphenylethyl)-4-[4-(4-fluorophenyl)-2-(methylsulfanyl)-1H-imidazol-5-yl]pyridin-2-amine; Homo sapiens [Laufer 2008]
- N-(1,3-dimethylbutyl)-4-[4-(4-fluorophenyl)-2-(methylsulfanyl)-1H-imidazol-5-yl]pyridin-2-amine; Homo sapiens [Laufer 2008]
- N-(1,5-dimethylhexyl)-4-[4-(4-fluorophenyl)-2-(methylsulfanyl)-1H-imidazol-5-yl]pyridin-2-amine; Homo sapiens [Laufer 2008]
- N-(1-benzothiophen-2-ylmethyl)-4-[4-(4-fluorophenyl)-2-(methylsulfanyl)-1H-imidazol-5-yl]pyridin-2-amine; Homo sapiens [Laufer 2008]
- N-(1-benzyl-2-phenylethyl)-4-[4-(4-fluorophenyl)-2-(methylsulfanyl)-1H-imidazol-5-yl]pyridin-2-amine; Homo sapiens [Laufer 2008]
- N-(1-cyclohexylethyl)-4-[2-(methylsulfanyl)-4-[3-(trifluoromethyl)phenyl]-1H-imidazol-5-yl]pyridin-2-amine; Homo sapiens [Laufer 2008]
- N-(1-methyl-4-phenylbutyl)-4-[2-(methylsulfanyl)-4-[3-(trifluoromethyl)phenyl]-1H-imidazol-5-yl]pyridin-2-amine; Homo sapiens [Laufer 2008]
- N-(1-methylethyl)-4-(1H-pyrazol-4-yl)pyrimidin-2-amine; Homo sapiens [Humphries 2009]
- N-(1-methylethyl)-4-(3-piperidin-3-yl-1H-pyrazol-4-yl)pyrimidin-2-amine; Homo sapiens [Humphries 2009]
- N-(1-methylethyl)-4-[3-(6-methylpyridin-3-yl)-1H-pyrazol-4-yl]pyrimidin-2-amine; Homo sapiens [Humphries 2009]
- N-(1-methylethyl)-4-[3-(tetrahydro-2H-pyran-2-yl)-1H-pyrazol-4-yl]pyrimidin-2-amine; Homo sapiens [Humphries 2009]
- N-(1-methylethyl)-4-[3-(tetrahydro-2H-pyran-3-yl)-1H-pyrazol-4-yl]pyrimidin-2-amine; Homo sapiens [Humphries 2009]
- N-(1-methylethyl)-4-[3-(tetrahydro-2H-pyran-4-yl)-1H-pyrazol-4-yl]pyrimidin-2-amine; Homo sapiens [Humphries 2009]
- N-(1-methylethyl)-4-[3-[1-(methylsulfonyl)piperidin-4-yl]-1H-pyrazol-4-yl]pyrimidin-2-amine; Homo sapiens [Humphries 2009]
- N-(1-methylethyl)-6-(1-phenyl-1H-pyrazol-5-yl)-1,3-benzothiazol-2-amine; Rattus norvegicus [Liu 2008a]
- N-(1-methylethyl)-6-(4-phenyl-1,3-oxazol-5-yl)-1,3-benzothiazol-2-amine; Rattus norvegicus [Liu 2008a]
- N-(1-methylethyl)-6-(4-phenyl-1H-imidazol-5-yl)-1,3-benzothiazol-2-amine; Rattus norvegicus [Liu 2008a]
- N-(1-methylethyl)-6-[1-(2-methylphenyl)-1H-pyrazol-5-yl]-1,3-benzothiazol-2-amine; Rattus norvegicus [Liu 2008a]
- N-(1-methylethyl)-6-[1-(3-methylphenyl)-1H-pyrazol-5-yl]-1,3-benzothiazol-2-amine; Rattus norvegicus [Liu 2008a]
- N-(1-methylethyl)-6-[1-(4-methylphenyl)-1H-pyrazol-5-yl]-1,3-benzothiazol-2-amine; Rattus norvegicus [Liu 2008a]
- N-(2,3-dihydro-1H-inden-1-yl)-4-[4-(4-fluorophenyl)-2-(methylsulfanyl)-1H-imidazol-5-yl]pyridin-2-amine; Homo sapiens [Laufer 2008]
- N-(2-aminobenzyl)-2-chloro-9-(1-methylethyl)-9H-purin-6-amine; Solanum peruvianum [Hyun 2010]
- N-(2-chloro-6-methylphenyl)-2-(cyclobutylamino)-1,3-thiazole-5-carboxamide (inhibition of p38alpha MAP kinase); Homo sapiens [Hynes 2008]
- N-(2-chloro-6-methylphenyl)-2-(ethylamino)-1,3-thiazole-5-carboxamide (inhibition of p38alpha MAP kinase); Homo sapiens [Hynes 2008]
- N-(2-chloro-6-methylphenyl)-2-(phenylamino)-1,3-thiazole-5-carboxamide (inhibition of p38alpha MAP kinase); Homo sapiens [Hynes 2008]
- N-(2-chloro-6-methylphenyl)-2-(propylamino)-1,3-thiazole-5-carboxamide (inhibition of p38alpha MAP kinase); Homo sapiens [Hynes 2008]
- N-(2-chloro-6-methylphenyl)-2-[(1-methylethyl)amino]-1,3-thiazole-5-carboxamide (inhibition of p38alpha MAP kinase); Homo sapiens [Hynes 2008]
- N-(2-methoxyethyl)-5-(5-nitrothiazol-2-ylthio)-1,3,4-thiadiazol-2-amine; Homo sapiens [De 2010]
- N-(3,3-dimethylbutyl)-4-[4-(4-fluorophenyl)-2-(methylsulfanyl)-1H-imidazol-5-yl]pyridin-2-amine; Homo sapiens [Laufer 2008]
- N-(3,4-dimethoxyphenethyl)-5-(5-nitrothiazol-2-ylthio)-1,3,4-thiadiazol-2-amine; Homo sapiens [De 2010]
- N-(4-[3-(4-fluorophenyl)-5-isopropylisoxazol-4-yl]pyridin-2-yl)2-phenoxypropanamide; Mus musculus [Peifer 2009]
- N-(4-fluorobenzyl)-4-[4-(4-fluorophenyl)-2-(methylsulfanyl)-1H-imidazol-5-yl]pyridin-2-amine; Homo sapiens [Laufer 2008]
- N-(4-methoxybenzyl)-5-(5-nitrothiazol-2-ylthio)-1,3,4-thiadiazol-2-amine; Homo sapiens [De 2010]
- N-(4-tert-butylbenzyl)-4-[4-(4-fluorophenyl)-2-(methylsulfanyl)-1H-imidazol-5-yl]pyridin-2-amine; Homo sapiens [Laufer 2008]
- N-(5-carbamoyl-2-methylphenyl)-2-(propylamino)-1,3-thiazole-5-carboxamide (inhibition of p38alpha MAP kinase); Homo sapiens [Hynes 2008]
- N-(5-carbamoyl-2-methylphenyl)-2-[(1-methylethyl)amino]-1,3-thiazole-5-carboxamide (inhibition of p38alpha MAP kinase); Homo sapiens [Hynes 2008]
- N-(6-methyl-7-(1-((S)-3-methylmorpholino)phthalazin-6-yl)-benzo[d]isoxazol-3-yl)acetamide; Homo sapiens [Pettus 2008]
- N-(cyclohexylmethyl)-4-[4-(4-fluorophenyl)-2-(methylsulfanyl)-1H-imidazol-5-yl]pyridin-2-amine; Homo sapiens [Laufer 2008]
- N-(furan-2-ylmethyl)-4-[2-(methylsulfanyl)-4-[3-(trifluoromethyl)phenyl]-1H-imidazol-5-yl]pyridin-2-amine; Homo sapiens [Laufer 2008]
- N-(S)-sec-butyl-6-(6-methyl-3-(methylamino)benzo[d]isoxazol-7-yl)phthalazin-1-amine; Homo sapiens [Pettus 2008]
- N-[(1R)-1-cyclohexylethyl]-4-[4-(4-fluorophenyl)-2-(methylsulfanyl)-1H-imidazol-5-yl]pyridin-2-amine; Homo sapiens [Laufer 2008]
- N-[(1S)-1-(3-chloro-4-fluorophenyl)-2-hydroxyethyl]-4-[4-(3-chlorophenyl)-1H-pyrazol-3-yl]-1H-pyrrole-3-carboxamide; Homo sapiens [Aronov 2009]
- N-[(1S)-1-cyclohexylethyl]-4-[4-(4-fluorophenyl)-1-(2-methoxyethyl)-2-(methylsulfanyl)-1H-imidazol-5-yl]pyridin-2-amine; Homo sapiens [Laufer 2008]
- N-[(1S)-1-cyclohexylethyl]-4-[4-(4-fluorophenyl)-2-(methylsulfanyl)-1H-imidazol-5-yl]pyridin-2-amine; Homo sapiens [Laufer 2008]
- N-[2-(1,4-dioxa-8-azaspiro[4.5]dec-8-yl)-3-methylphenyl]-5-(phenylamino)furan-2-carboxamide; Homo sapiens [Shin 2009]
- N-[2-(1,4-dioxa-8-azaspiro[4.5]dec-8-yl)-3-methylphenyl]-5-ethylfuran-2-carboxamide; Homo sapiens [Shin 2009]
- N-[2-(1,4-dioxa-8-azaspiro[4.5]dec-8-yl)-3-methylphenyl]-5-fluorofuran-2-carboxamide; Homo sapiens [Shin 2009]
- N-[2-(1,4-dioxa-8-azaspiro[4.5]dec-8-yl)-3-methylphenyl]-5-methoxyfuran-2-carboxamide; Homo sapiens [Shin 2009]
- N-[2-(1,4-dioxa-8-azaspiro[4.5]dec-8-yl)-3-methylphenyl]-5-methylfuran-2-carboxamide; Homo sapiens [Shin 2009]
- N-[2-(1,4-dioxa-8-azaspiro[4.5]dec-8-yl)-3-methylphenyl]-5-prop-1-yn-1-ylfuran-2-carboxamide; Homo sapiens [Shin 2009]
- N-[2-(2,5-dimethylphenyl)ethyl]-4-[4-(4-fluorophenyl)-2-(methylsulfanyl)-1H-imidazol-5-yl]pyridin-2-amine; Homo sapiens [Laufer 2008]
- N-[2-(4-acetylpiperazin-1-yl)-3-chlorophenyl]-5-bromofuran-2-carboxamide; Homo sapiens [Shin 2009]
- N-[2-(4-benzylpiperazin-1-yl)-3-chlorophenyl]-5-bromofuran-2-carboxamide; Homo sapiens [Shin 2009]
- N-[2-methyl-5-(methylcarbamoyl)phenyl]-2-(propylamino)-1,3-thiazole-5-carboxamide (inhibition of p38alpha MAP kinase); Homo sapiens [Hynes 2008]
- N-[2-methyl-5-(methylcarbamoyl)phenyl]-2-[[(1S)-1-methylpropyl]amino]-1,3-thiazole-5-carboxamide (inhibition of p38alpha MAP kinase); Homo sapiens [Hynes 2008]
- N-[3-chloro-2-(4-prop-2-en-1-ylpiperazin-1-yl)phenyl]-1,3-thiazole-4-carboxamide; Homo sapiens [Shin 2009]
- N-[3-chloro-2-(4-prop-2-en-1-ylpiperazin-1-yl)phenyl]-1H-pyrrole-2-carboxamide; Homo sapiens [Shin 2009]
- N-[3-chloro-2-(4-prop-2-en-1-ylpiperazin-1-yl)phenyl]-2-methyl-1,3-thiazole-4-carboxamide; Homo sapiens [Shin 2009]
- N-[3-chloro-2-(4-prop-2-en-1-ylpiperazin-1-yl)phenyl]-5-cyanopyridine-2-carboxamide; Homo sapiens [Shin 2009]
- N-[3-chloro-2-(4-prop-2-en-1-ylpiperazin-1-yl)phenyl]-6-methylpyridine-2-carboxamide; Homo sapiens [Shin 2009]
- N-[3-chloro-2-(4-prop-2-en-1-ylpiperazin-1-yl)phenyl]isoxazole-5-carboxamide; Homo sapiens [Shin 2009]
- N-[3-chloro-2-(4-prop-2-en-1-ylpiperazin-1-yl)phenyl]pyrimidine-2-carboxamide; Homo sapiens [Shin 2009]
- N-[4-(3-(4-fluorophenyl)-5-isopropylisoxazol-4-yl)pyridin-2-yl]acetamide; Mus musculus [Peifer 2009]
- N-[5-(ethylcarbamoyl)-2-methylphenyl]-2-(propylamino)-1,3-thiazole-5-carboxamide (inhibition of p38alpha MAP kinase); Homo sapiens [Hynes 2008]
- N-[5-(ethylcarbamoyl)-2-methylphenyl]-2-[(1-methylethyl)amino]-1,3-thiazole-5-carboxamide (inhibition of p38alpha MAP kinase); Homo sapiens [Hynes 2008]
- N-[5-(ethylcarbamoyl)-2-methylphenyl]-4-methyl-2-(propylamino)-1,3-thiazole-5-carboxamide (inhibition of p38alpha MAP kinase); Homo sapiens [Hynes 2008]
- N-[5-(isoxazol-3-ylcarbamoyl)-2-methylphenyl]-2-[(1-methylethyl)amino]-1,3-thiazole-5-carboxamide (inhibition of p38alpha MAP kinase); Homo sapiens [Hynes 2008]
- N-[5-tert-butyl-2-methoxy-3-[(methylsulfonyl)amino]phenyl]-3-(4-[N-[(1R)-1-cyclohexylethyl]glycyl]-2,3-dihydro-1H-1,2,3-triazol-1-yl)-4-methylbenzamide; Homo sapiens [Cogan 2008]
- N-[5-tert-butyl-2-methoxy-3-[(methylsulfonyl)amino]phenyl]-3-(4-[N-[(1S)-1-cyclohexylethyl]glycyl]-2,3-dihydro-1H-1,2,3-triazol-1-yl)-4-methylbenzamide; Homo sapiens [Cogan 2008]
- N-[5-tert-butyl-2-methoxy-3-[(methylsulfonyl)amino]phenyl]-3-(4-[N-[(1S)-2-(dimethylamino)-1-phenylethyl]glycyl]-2,3-dihydro-1H-1,2,3-triazol-1-yl)-4-methylbenzamide; Homo sapiens [Cogan 2008]
- N-[5-tert-butyl-2-methoxy-3-[(methylsulfonyl)amino]phenyl]-3-(4-[N-[2-(dimethylamino)-2-methylpropyl]glycyl]-2,3-dihydro-1H-1,2,3-triazol-1-yl)-4-methylbenzamide; Homo sapiens [Cogan 2008]
- N-[5-tert-butyl-2-methoxy-3-[(methylsulfonyl)amino]phenyl]-3-(4-[N-[3-(dimethylamino)-2,2-dimethylpropyl]glycyl]-2,3-dihydro-1H-1,2,3-triazol-1-yl)-4-methylbenzamide; Homo sapiens [Cogan 2008]
- N-[5-tert-butyl-2-methoxy-3-[(methylsulfonyl)amino]phenyl]-3-[4-(N-cyclopropylglycyl)-2,3-dihydro-1H-1,2,3-triazol-1-yl]-4-methylbenzamide; Homo sapiens [Cogan 2008]
- N-[5-tert-butyl-2-methoxy-3-[(methylsulfonyl)amino]phenyl]-3-[4-[N-(2,2-dimethylpropyl)glycyl]-2,3-dihydro-1H-1,2,3-triazol-1-yl]-4-methylbenzamide; Homo sapiens [Cogan 2008]
- N-[5-tert-butyl-2-methoxy-3-[(methylsulfonyl)amino]phenyl]-3-[4-[N-(2-hydroxy-2-methylpropyl)glycyl]-2,3-dihydro-1H-1,2,3-triazol-1-yl]-4-methylbenzamide; Homo sapiens [Cogan 2008]
- N-[5-tert-butyl-2-methoxy-3-[(methylsulfonyl)amino]phenyl]-3-[4-[N-(cyclohexylmethyl)glycyl]-2,3-dihydro-1H-1,2,3-triazol-1-yl]-4-methylbenzamide; Homo sapiens [Cogan 2008]
- N-[5-tert-butyl-2-methoxy-3-[(methylsulfonyl)amino]phenyl]-4-methyl-3-(4-[N-[(1-methylpiperidin-3-yl)methyl]glycyl]-2,3-dihydro-1H-1,2,3-triazol-1-yl)benzamide; Homo sapiens [Cogan 2008]
- N-[5-tert-butyl-2-methoxy-3-[(methylsulfonyl)amino]phenyl]-4-methyl-3-(4-[N-[(1-methylpiperidin-4-yl)methyl]glycyl]-2,3-dihydro-1H-1,2,3-triazol-1-yl)benzamide; Homo sapiens [Cogan 2008]
- N-[5-tert-butyl-2-methoxy-3-[(methylsulfonyl)amino]phenyl]-4-methyl-3-(4-[N-[(1R)-1,2,2-trimethylpropyl]glycyl]-2,3-dihydro-1H-1,2,3-triazol-1-yl)benzamide; Homo sapiens [Cogan 2008]
- N-[5-tert-butyl-2-methoxy-3-[(methylsulfonyl)amino]phenyl]-4-methyl-3-(4-[N-[(1R)-1-phenylethyl]glycyl]-2,3-dihydro-1H-1,2,3-triazol-1-yl)benzamide; Homo sapiens [Cogan 2008]
- N-[5-tert-butyl-2-methoxy-3-[(methylsulfonyl)amino]phenyl]-4-methyl-3-(4-[N-[(1S)-1,2,2-trimethylpropyl]glycyl]-2,3-dihydro-1H-1,2,3-triazol-1-yl)benzamide; Homo sapiens [Cogan 2008]
- N-[5-tert-butyl-2-methoxy-3-[(methylsulfonyl)amino]phenyl]-4-methyl-3-(4-[N-[(1S)-1-phenylethyl]glycyl]-2,3-dihydro-1H-1,2,3-triazol-1-yl)benzamide; Homo sapiens [Cogan 2008]
- N-[5-tert-butyl-2-methoxy-3-[(methylsulfonyl)amino]phenyl]-4-methyl-3-[4-(N-methylglycyl)-2,3-dihydro-1H-1,2,3-triazol-1-yl]benzamide; Homo sapiens [Cogan 2008]
- N-[5-tert-butyl-2-methoxy-3-[(methylsulfonyl)amino]phenyl]-4-methyl-3-[4-[N-(pyridin-3-ylmethyl)glycyl]-2,3-dihydro-1H-1,2,3-triazol-1-yl]benzamide; Homo sapiens [Cogan 2008]
- N-[5-tert-butyl-2-methoxy-3-[(methylsulfonyl)amino]phenyl]-4-methyl-3-[4-[N-(pyridin-4-ylmethyl)glycyl]-2,3-dihydro-1H-1,2,3-triazol-1-yl]benzamide; Homo sapiens [Cogan 2008]
- N-[trans-4-([4-[3-(tetrahydro-2H-pyran-3-yl)-1H-pyrazol-4-yl]pyrimidin-2-yl]amino)cyclohexyl]acetamide; Homo sapiens [Humphries 2009]
- N-[trans-4-([4-[3-(tetrahydro-2H-pyran-3-yl)-1H-pyrazol-4-yl]pyrimidin-2-yl]amino)cyclohexyl]methanesulfonamide; Homo sapiens [Humphries 2009]
- N-benzyl-4-[2-(methylsulfanyl)-4-[3-(trifluoromethyl)phenyl]-1H-imidazol-5-yl]pyridin-2-amine; Homo sapiens [Laufer 2008]
- N-benzyl-4-[3-(4-fluorophenyl)-6,7-dimethylquinoxalin-2-yl]pyridin-2-amine; Mus musculus [Koch 2010]
- N-benzyl-4-[3-(4-fluorophenyl)quinoxalin-2-yl]pyridin-2-amine; Mus musculus [Koch 2010]
- N-benzyl-4-[4-(4-fluorophenyl)-2-(methylsulfanyl)-1H-imidazol-5-yl]pyridin-2-amine; Homo sapiens [Laufer 2008]
- N-benzyl-4-[6,7-dichloro-3-(4-fluorophenyl)quinoxalin-2-yl]pyridin-2-amine; Mus musculus [Koch 2010]
- N-benzyl-9-(1-methylethyl)-2-(methylsulfanyl)-9H-purin-6-amine; Solanum peruvianum [Hyun 2010]
- N-benzyl-9-(1-methylethyl)-9H-purin-6-amine; Solanum peruvianum [Hyun 2010]
- N-benzyl-9-methyl-2-morpholin-4-yl-9H-purin-6-amine; Solanum peruvianum [Hyun 2010]
- N-cyclohexyl-4-[4-(4-fluorophenyl)-1-(2-methoxyethyl)-2-(methylsulfanyl)-1H-imidazol-5-yl]pyridin-2-amine; Homo sapiens [Laufer 2008]
- N-cyclohexyl-4-[4-(4-fluorophenyl)-2-(methylsulfanyl)-1H-imidazol-5-yl]pyridin-2-amine; Homo sapiens [Laufer 2008]
- N-cyclopentyl-4-[3-(tetrahydro-2H-pyran-3-yl)-1H-pyrazol-4-yl]pyrimidin-2-amine; Homo sapiens [Humphries 2009]
- N-cyclopropyl-3-[[1-(2,4-difluorophenyl)-1H-pyrazolo[3,4-d]pyridazin-4-yl]amino]-4-fluorobenzamide; Homo sapiens [Wurz 2010]
- N-cyclopropyl-3-[[1-(2,4-difluorophenyl)-1H-pyrazolo[3,4-d]pyridazin-4-yl]amino]-4-methylbenzamide; Homo sapiens [Wurz 2010]
- N-cyclopropyl-3-[[1-(2,4-difluorophenyl)-1H-pyrazolo[3,4-d]pyridazin-4-yl]oxy]-4-methylbenzamide; Homo sapiens [Wurz 2010]
- N-cyclopropyl-3-[[1-(2,4-difluorophenyl)-7-methyl-1H-pyrazolo[3,4-d]pyridazin-4-yl]amino]-4-methylbenzamide; Homo sapiens [Wurz 2010]
- N-cyclopropyl-3-[[1-(2,4-difluorophenyl)-7-methyl-1H-pyrazolo[3,4-d]pyridazin-4-yl]amino]-5-fluoro-4-methylbenzamide; Homo sapiens [Wurz 2010]
- N-cyclopropyl-3-[[1-(2,4-difluorophenyl)-7-methyl-1H-pyrazolo[3,4-d]pyridazin-4-yl]oxy]-4-methylbenzamide; Homo sapiens [Wurz 2010]
- N-cyclopropyl-3-[[1-(2,6-difluorophenyl)-1H-pyrazolo[3,4-d]pyridazin-4-yl]amino]-4-methylbenzamide; Homo sapiens [Wurz 2010]
- N-cyclopropyl-3-[[1-(2,6-difluorophenyl)-1H-pyrazolo[3,4-d]pyridazin-4-yl]oxy]-4-methylbenzamide; Homo sapiens [Wurz 2010]
- N-cyclopropyl-3-[[1-(3-fluorophenyl)-1H-pyrazolo[3,4-d]pyridazin-4-yl]amino]-4-methylbenzamide; Homo sapiens [Wurz 2010]
- N-cyclopropyl-3-[[1-(4-fluorophenyl)-7-methyl-1H-pyrazolo[3,4-d]pyridazin-4-yl]amino]-4-methylbenzamide; Homo sapiens [Wurz 2010]
- N-cyclopropyl-3-[[1-(4-fluorophenyl)-7-methyl-1H-pyrazolo[3,4-d]pyridazin-4-yl]oxy]-4-methylbenzamide; Homo sapiens [Wurz 2010]
- N-cyclopropyl-6-methyl-7-(1-((S)-3-methylmorpholino)phthalazin-6-yl)benzo[d]isoxazol-3-amine; Homo sapiens [Pettus 2008]
- N-cyclopropyl-6-methyl-7-(1-o-tolylphthalazin-6-yl)benzo[d]-isoxazol-3-amine; Homo sapiens [Pettus 2008]
- N-ethyl-4-methyl-3-[2-[(1-methylethyl)amino]-6-oxo-4,6-dihydro-5H-pyrrolo[3,4-d][1,3]thiazol-5-yl]benzamide (inhibition of p38alpha MAP kinase); Homo sapiens [Hynes 2008]
- N-ethyl-4-methyl-3-[6-oxo-2-(propylamino)-4,6-dihydro-5H-pyrrolo[3,4-d][1,3]thiazol-5-yl]benzamide (inhibition of p38alpha MAP kinase); Homo sapiens [Hynes 2008]
- N-ethyl-5-(5-nitrothiazol-2-ylthio)-1,3,4-thiadiazol-2-amine; Homo sapiens [De 2010]
- N-ethyl-6-[4-(2-fluorophenyl)-1,3-oxazol-5-yl]-1,3-benzothiazol-2-amine; Rattus norvegicus [Liu 2008a]
- N-ethyl-6-methyl-7-(1-((S)-3-methylmorpholino)phthalazin-6-yl)benzo[d]isoxazol-3-amine; Homo sapiens [Pettus 2008]
- N-isopropyl-6-(6-methyl-3-(methylamino)benzo[d]isoxazol-7-yl)phthalazin-1-amine; Homo sapiens [Pettus 2008]
- N-methyl-9-(1-methylethyl)-9H-purin-6-amine; Solanum peruvianum [Hyun 2010]
- N-sec-butyl-4-[3-(4-fluorophenyl)-5-isopropylisoxazol-4-yl]pyridin-2-amine; Mus musculus [Peifer 2009]
- N-sec-butyl-4-[3-(4-fluorophenyl)-6,7-dimethylquinoxalin-2-yl]pyridin-2-amine; Mus musculus [Koch 2010]
- N-sec-butyl-4-[3-(4-fluorophenyl)quinoxalin-2-yl]pyridin-2-amine; Mus musculus [Koch 2010]
- N-sec-butyl-5-(5-nitrothiazol-2-ylthio)-1,3,4-thiadiazol-2-amine; Homo sapiens [De 2010]
- N-tert-butyl-4-[2-(4-fluorophenyl)pyrido[3,4-b]pyrazin-3-yl]pyridin-2-amine; Mus musculus [Koch 2010]
- N-tert-butyl-4-[3-(4-fluorophenyl)pyrido[3,4-b]pyrazin-2-yl]pyridin-2-amine; Mus musculus [Koch 2010]
- N6-(2-aminobenzyl)-N2-(4-aminocyclohexyl)-9-(1-methylethyl)-9H-purine-2,6-diamine; Solanum peruvianum [Hyun 2010]
- N6-benzyl-9-(1-methylethyl)-9H-purine-2,6-diamine; Solanum peruvianum [Hyun 2010]
- nobiletin (inhibits angiotensin II-induced activation of JNK); Bos taurus [Zhou 2009]
- olomucine; Solanum peruvianum [Hyun 2010]
- panduratin A; Homo sapiens [Yanti 2009]
- PD098059 (ERK inhibitor, significantly reduces hemocyte spreading in a dose-dependent manner, impairs sheep red blood cell phagocytosis, severely inhibits H2O2 production during phagocytosis, significantly impairs the cellular encapsulation of trematode larvae and H2O2 production during encapsulation); Biomphalaria glabrata, Lymnaea stagnalis [Zelck 2007]
- PD098059 (selective inhibitor of mitogen-activated extracellular regulated kinase phosphorylation, arrests cells in G(0)/G(1), increases P21/waf1 antigen expression); Homo sapiens [Champelovier 2007]
- PD169316; Homo sapiens [Patel 2008]
- PD169316 (i.e. 4-(4-fluorophenyl)-2-(4-nitrophenyl)-5-(4-pyridyl)-1H-imidazole, a specific p38 MAPK inhibitor, reduces 5-hydroxytryptamine uptake in cells, inhibits SERT phosphorylation); Rattus norvegicus [Samuvel 2005]
- PD98059; Zea mays [Ding 2009]
- PD98059 (ERK inhibitor); Homo sapiens [Qin 2018]
- PD98059 (ERK1/2 inhibitor); Gallus gallus [Shimo 2005]
- PD98059 (MEK1 inhibitor, i.e. 2-(2'-amino-3'-methoxyphenyl)-oxanaphthalen-4-one); Homo sapiens [Chang 2009]
- PD98059 (an ERK inhibitor; an ERK inhibitor); Homo sapiens [Choi 2015]
- PD98059 (inhibition of neurite outgrowth induced by ADAMTS4 treatment); Rattus norvegicus [Hamel 2008]
- PD98059 (inhibits ERK1 and ERK2); Rattus norvegicus [Lee 2005]
- PD98059 (inhibits ERK1/2 or JNK); Homo sapiens [Binet 2008]
- PD98059 (specific p42/44 mitogen-activated protein (MAP) kinase cascade inhibitor); Homo sapiens [Ratner 2001]
- pep-JIP1 (peptide corresponding to the D-domain of JIP-1, final sequence of the most extensively used peptide is GRKKRRQRRRPPRPKRPTTLNLFPQVPRSQDT); Homo sapiens [De 2009a]
- phospholipase C-gamma1 D-domain (a peptide containing the phospholipase C-gamma1 D-domain competitively inhibits the phosphorylation of Elk1 and c-Jun by ERK2, overview; a peptide containing the phospholipase C-gamma1 D-domain competitively inhibits the phosphorylation of Elk1 and c-Jun by JNK3, overview); Rattus norvegicus [Buckley 2004]
- purvalanol (16% inhibition at 0.01 mM of JNK/SAPK1c, no inhibition of SAPK2a/p38, SAPK3/p38gamma, and SAPK4/p38delta); Homo sapiens [Bain 2003]
- purvalanol (74% inhibition of MAPK2/ERK2 at 0.01 mM); Mus musculus [Bain 2003]
- pyridinyl imidazole-type inhibitors (IC50 of 15-48 nM); Mus musculus [Fitzgerald 2003]
- roscovitine; Solanum peruvianum [Hyun 2010]
- roscovitine (19% inhibition of MAPK2/ERK2 at 0.01 mM); Mus musculus [Bain 2003]
- RWJ67657; Homo sapiens [Laufer 2008]
- S-1,3-benzothiazol-2-yl (2Z)-(2-amino-1,3-thiazol-4-yl)(methoxyimino)ethanethioate; Homo sapiens [De 2009a]
- SB 203580 (no preference for either active or inactive p38alpha, no preincubation required to achieve maximum inhibition); Homo sapiens [Zaman 2006]
- SB202 (p38 inhibitor SB202); Homo sapiens [Ratner 2001]
- SB202190; Homo sapiens [Patel 2008, Laufer 2008]
- SB202190 (a p38 MAPK specific inhibitor); Mus musculus [Sato 2008]
- SB202190 (an ATP-competitive pyridinyl imidazole inhibitor of p38 MAPK; an ATP-competitive pyridinyl imidazole inhibitor of p38 MAPK, leads to dephosphorylation of MPK2 in the parasite and effective killing of parasite vesicles at concentrations that do not affect cultivated mammalian cells; an ATP-competitive pyridinyl imidazole inhibitor of p38 MAPK, leads to dephosphorylation of MPK2 in the parasite and effective killing of parasite vesicles at concentrations that do not affect cultivated mammalian cells); Echinococcus multilocularis [Gelmedin 2008]
- SB202190 (benzyl coumarin derivative); Homo sapiens [Kawai 2009]
- SB202190 (i.e. 4-(4-fluorophenyl)-2-(4-hydroxyphenyl)-5-(4-pyridyl)1H-imidazole, a specific p38beta isozyme inhibitor); Homo sapiens [Hofmann 2004]
- SB202190 (inhibition of p38 MAPK and modulation of ERK, enhanced strain-induced ERK1/2 activation at 20 min and its restriction after 24 h); Rattus norvegicus [Lewthwaite 2006]
- SB202190 (inhibitor of p38 MAPKalpha, little or no inhibition of p38 MAPK beta, gamma, and delta); Mus musculus [Abidi 2008]
- SB202190 (isoform p38alpha/beta inhibitor); Homo sapiens [Naidu 2016]
- SB202190 (selective to p38 MAPKalpha and -beta isoforms, enhances strain-induced ERK1/2 activation but also restricts strain-induced ERK1/2 activation at longer times); Gallus gallus [Lewthwaite 2006]
- SB202190 (specific p38 MAPK inhibitor); Gallus gallus [Kong 2005]
- SB203580; Homo sapiens, Rattus norvegicus, Mammalia [Patel 2008, Liu 2008a, Laufer 2008, Yanti 2009, Montalban 2010, Karcher 2009, da Costa 2010, Faugaret 2009]
- SB203580 (P38 MAPK inhibitor, has no effect on cell proliferation); Homo sapiens [Champelovier 2007]
- SB203580 (a p38 MAPK specific inhibitor); Mus musculus [Sato 2008]
- SB203580 (blocks stress-induced phosphorlyation of MK2 in CHSE-214 cells; blocks stress-induced phosphorlyation of MK2 in CHSE-214 cells; blocks stress-induced phosphorlyation of MK2 in CHSE-214 cells, completely abolishes LPS-stimulated TNF-2 and IL-1beta mRNA expression in macrophages); Salmo salar [Hansen 2007]
- SB203580 (i.e. 4-(4-fluorophenyl)-2-(4-methylsulfinylphenyl)-5-(4-pyridyl)-1H-imidazole, a specific p38 MAPK inhibitor, reduces 5-hydroxytryptamine uptake in cells, inhibits SERT phosphorylation); Rattus norvegicus [Samuvel 2005]
- SB203580 (i.e. 4-(4-fluorophenyl)-2-(4-methylsulfinylphenyl)-5-(4-pyridyl)1H-imidazole, a specific p38alpha isozyme inhibitor); Homo sapiens [Hofmann 2004]
- SB203580 (inhibition of p38 MAPK and modulation of ERK, enhanced strain-induced ERK1/2 activation at 20 min and its restriction after 24 h); Rattus norvegicus [Lewthwaite 2006]
- SB203580 (inhibitor of p38 MAP kinase, inhibition of the activation by TNF-alpha); Homo sapiens [Lee 2008b]
- SB203580 (inhibitor of p38 MAPKalpha, little or no inhibition of p38 MAPK beta, gamma, and delta); Mus musculus [Abidi 2008]
- SB203580 (inhibits MK2 phosphorylation); Homo sapiens [ter Haar 2007]
- SB203580 (inhibits p38); Homo sapiens [Binet 2008]
- SB203580 (inhibits p38 MAP kinase); Rattus norvegicus [Lee 2005]
- SB203580 (inhibits p38 MAP kinase in T cells, administration of the pharmacological inhibitor of the kinase during the course of infection with the spirochete Borrelia burgdorferi results in reduced levels of IFN-gamma in the sera of infected mice); Mus musculus [Hedrick 2006]
- SB203580 (inhibits the p38 isozymes isozymes alpha, beta, and gamma); Mus musculus [Fitzgerald 2003]

Enzyme: EC 2.7.11.24: mitogen-activated protein kinase.

References:
[Bain 2003] Bain, J.; McLauchlan, H.; Elliott, M.; Cohen, P. The specificities of protein kinase inhibitors: an update (2003), Biochem. J., 371, 199-204.
[Ratner 2001] Ratner, A.J.; Bryan, R.; Weber, A.; Nguyen, S.; Barnes, D.; Pitt, A.; Gelber, S.; Cheung, A.; Prince, A. Cystic fibrosis pathogens activate Ca2+-dependent mitogen-activated protein kinases signaling pathways in airway epithelial cells (2001), J. Biol. Chem., 276, 19267-19275.
[Hofmann 2004] Hofmann, M.; Zaper, J.; Bernd, A.; Bereiter-Hahn, J.; Kaufmann, R.; Kippenberger, S. Mechanical pressure-induced phosphorylation of p38 mitogen-activated protein kinase in epithelial cells via Src and protein kinase C (2004), Biochem. Biophys. Res. Commun., 316, 673-679.
[Lee 2005] Lee, J.Y.; Yu, B.P.; Chung, H.Y. Activation mechanisms of endothelial NF-kappaB, IKK, and MAP kinase by tert-butyl hydroperoxide (2005), Free Radic. Res., 39, 399-409.
[Buckley 2004] Buckley, C.T.; Sekiya, F.; Kim, Y.J.; Rhee, S.G.; Caldwell, K.K. Identification of phospholipase C-gamma1 as a mitogen-activated protein kinase substrate (2004), J. Biol. Chem., 279, 41807-41814.
[Shimo 2005] Shimo, T.; Koyama, E.; Sugito, H.; Wu, C.; Shimo, S.; Pacifici, M. Retinoid signaling regulates CTGF expression in hypertrophic chondrocytes with differential involvement of MAP kinases (2005), J. Bone Miner. Res., 20, 867-877.
[Samuvel 2005] Samuvel, D.J.; Jayanthi, L.D.; Bhat, N.R.; Ramamoorthy, S. A role for p38 mitogen-activated protein kinase in the regulation of the serotonin transporter: evidence for distinct cellular mechanisms involved in transporter surface expression (2005), J. Neurosci., 25, 29-41.
[Kong 2005] Kong, J.Y.; Klassen, S.S.; Rabkin, S.W. Ceramide activates a mitochondrial p38 mitogen-activated protein kinase: a potential mechanism for loss of mitochondrial transmembrane potential and apoptosis (2005), Mol. Cell. Biochem., 278, 39-51.
[Fitzgerald 2003] Fitzgerald, C.E.; Patel, S.B.; Becker, J.W.; Cameron, P.M.; Zaller, D.; Pikounis, V.B.; O'Keefe, S.J.; Scapin, G. Structural basis for p38alpha MAP kinase quinazolinone and pyridol-pyrimidine inhibitor specificity (2003), Nat. Struct. Biol., 10, 764-769.
[Zaman 2006] Zaman, G.J.; van der Lee, M.M.; Kok, J.J.; Nelissen, R.L.; Loomans, E.E. Enzyme fragment complementation binding assay for p38alpha mitogen-activated protein kinase to study the binding kinetics of enzyme inhibitors (2006), Assay Drug Dev. Technol., 4, 411-420.
[Zelck 2007] Zelck, U.E.; Gege, B.E.; Schmid, S. Specific inhibitors of mitogen-activated protein kinase and PI3-K pathways impair immune responses by hemocytes of trematode intermediate host snails (2007), Dev. Comp. Immunol., 31, 321-331.
[Champelovier 2007] Champelovier, P.; El Atifi, M.; Pautre, V.; Rostaing, B.; Berger, F.; Seigneurin, D. Specific inhibition of basal mitogen-activated protein kinases and phosphatidylinositol 3 kinase activities in leukemia cells: a possible therapeutic role for the kinase inhibitors (2007), Exp. Hematol., 36, 28-36.
[Hedrick 2006] Hedrick, M.N.; Olson, C.M.; Conze, D.B.; Bates, T.C.; Rincon, M.; Anguita, J. Control of Borrelia burgdorferi-specific CD4+-T-cell effector function by interleukin-12- and T-cell receptor-induced p38 mitogen-activated protein kinase activity (2006), Infect. Immun., 74, 5713-5717.
[Lewthwaite 2006] Lewthwaite, J.C.; Bastow, E.R.; Lamb, K.J.; Blenis, J.; Wheeler-Jones, C.P.; Pitsillides, A.A. A specific mechanomodulatory role for p38 MAPK in embryonic joint articular surface cell MEK-ERK pathway regulation (2006), J. Biol. Chem., 281, 11011-11018.
[ter Haar 2007] ter Haar, E.; Prabhakar, P.; Prabakhar, P.; Liu, X.; Lepre, C. Crystal structure of the p38 alpha-MAPKAP kinase 2 heterodimer (2007), J. Biol. Chem., 282, 9733-9739.
[Hansen 2007] Hansen, T.E.; Jorgensen, J.B. Cloning and characterisation of p38 MAP kinase from Atlantic salmon A kinase important for regulating salmon TNF-2 and IL-1beta expression (2007), Mol. Immunol., 44, 3137-3146.
[Patel 2008] Patel, R.; Lebrun, L.A.; Wang, S.; Howett, L.J.; Thompson, P.A.; Appleman, J.R.; Li, B. ATLAS - a high-throughput affinity-based screening technology for soluble proteins: technology application using p38 MAP kinase (2008), Assay Drug Dev. Technol., 6, 55-68.
[Gelmedin 2008] Gelmedin, V.; Caballero-Gamiz, R.; Brehm, K. Characterization and inhibition of a p38-like mitogen-activated protein kinase (MAPK) from Echinococcus multilocularis: antiparasitic activities of p38 MAPK inhibitors (2008), Biochem. Pharmacol., 76, 1068-1081.
[Hynes 2008] Hynes, J.; Wu, H.; Pitt, S.; Shen, D.R.; Zhang, R.; Schieven, G.L.; Gillooly, K.M.; Shuster, D.J.; Taylor, T.L.; Yang, X.; McIntyre, K.W.; McKinnon, M.; Zhang, H.; Marathe, P.H.; Doweyko, A.M.; Kish, K.; Kiefer, S.E.; Sack, J.S.; Newitt, J.A.; Barrish, J.C.; Dodd, J.; Leftheris, K. The discovery of (R)-2-(sec-butylamino)-N-(2-methyl-5-(methylcarbamoyl)phenyl) thiazole-5-carboxamide (BMS-640994)-A potent and efficacious p38alpha MAP kinase inhibitor (2008), Bioorg. Med. Chem. Lett., 18, 1762-1767.
[Liu 2008a] Liu, C.; Lin, J.; Pitt, S.; Zhang, R.F.; Sack, J.S.; Kiefer, S.E.; Kish, K.; Doweyko, A.M.; Zhang, H.; Marathe, P.H.; Trzaskos, J.; Mckinnon, M.; Dodd, J.H.; Barrish, J.C.; Schieven, G.L.; Leftheris, K. Benzothiazole based inhibitors of p38alpha MAP kinase (2008), Bioorg. Med. Chem. Lett., 18, 1874-1879.
[Cogan 2008] Cogan, D.A.; Aungst, R.; Breinlinger, E.C.; Fadra, T.; Goldberg, D.R.; Hao, M.H.; Kroe, R.; Moss, N.; Pargellis, C.; Qian, K.C.; Swinamer, A.D. Structure-based design and subsequent optimization of 2-tolyl-(1,2,3-triazol-1-yl-4-carboxamide) inhibitors of p38 MAP kinase (2008), Bioorg. Med. Chem. Lett., 18, 3251-3255.
[Lee 2008b] Lee, S.J.; Park, S.S.; Lee, U.S.; Kim, W.J.; Moon, S.K. Signaling pathway for TNF-alpha-induced MMP-9 expression: Mediation through p38 MAP kinase, and inhibition by anti-cancer molecule magnolol in human urinary bladder cancer 5637 cells (2008), Int. Immunopharmacol., 8, 1821-1826.
[Abidi 2008] Abidi, P.; Zhang, H.; Zaidi, S.M.; Shen, W.J.; Leers-Sucheta, S.; Cortez, Y.; Han, J.; Azhar, S. Oxidative stress-induced inhibition of adrenal steroidogenesis requires participation of p38 mitogen-activated protein kinase signaling pathway (2008), J. Endocrinol., 198, 193-207.
[Binet 2008] Binet, F.; Girard, D. Novel human neutrophil agonistic properties of arsenic trioxide: involvement of p38 mitogen-activated protein kinase and/or c-jun NH2-terminal MAPK but not extracellular signal-regulated kinases-1/2 (2008), J. Leukoc. Biol., 84, 1613-1622.
[Laufer 2008] Laufer, S.A.; Hauser, D.R.; Domeyer, D.M.; Kinkel, K.; Liedtke, A.J. Design, synthesis, and biological evaluation of novel tri- and tetrasubstituted imidazoles as highly potent and specific ATP-mimetic inhibitors of p38 MAP kinase: focus on optimized interactions with the enzymes surface-exposed front region (2008), J. Med. Chem., 51, 4122-4149.
[Pettus 2008] Pettus, L.H.; Xu, S.; Cao, G.Q.; Chakrabarti, P.P.; Rzasa, R.M.; Sham, K.; Wurz, R.P.; Zhang, D.; Middleton, S.; Henkle, B.; Plant, M.H.; Saris, C.J.; Sherman, L.; Wong, L.M.; Powers, D.A.; Tudor, Y.; Yu, V.; Lee, M.R.; Syed, R.; Hsieh, F.; Tasker, A.S. 3-amino-7-phthalazinylbenzoisoxazoles as a novel class of potent, selective, and orally available inhibitors of p38alpha mitogen-activated protein kinase (2008), J. Med. Chem., 51, 6280-6292.
[Sato 2008] Sato, K.; Hamanoue, M.; Takamatsu, K. Inhibitors of p38 mitogen-activated protein kinase enhance proliferation of mouse neural stem cells (2008), J. Neurosci. Res., 86, 2179-2189.
[Hamel 2008] Hamel, M.G.; Ajmo, J.M.; Leonardo, C.C.; Zuo, F.; Sandy, J.D.; Gottschall, P.E. Multimodal signaling by the ADAMTSs (a disintegrin and metalloproteinase with thrombospondin motifs) promotes neurite extension (2008), Exp. Neurol., 210, 428-440.
[Chang 2009] Chang, C.H.; Yu, F.Y.; Wang, L.T.; Lin, Y.S.; Liu, B.H. Activation of ERK and JNK signaling pathways by mycotoxin citrinin in human cells (2009), Toxicol. Appl. Pharmacol., 237, 281-287.
[Kawai 2009] Kawai, K.; Saito, A.; Sudo, T.; Osada, H. A p38 mitogen-activated protein kinase inhibitor screening method using growth recovery of Escherichia coli as an index (2009), Anal. Biochem., 388, 128-133.
[Yanti 2009] Yanti, H.K.; Lee, M.; Kim, D.; Hwang, J.K. Inhibitory effect of panduratin A on c-Jun N-terminal kinase and activator protein-1 signaling involved in Porphyromonas gingivalis supernatant-stimulated matrix metalloproteinase-9 expression in human oral epidermoid cells (2009), Biol. Pharm. Bull., 32, 1770-1775.
[Humphries 2009] Humphries, P.S.; Lafontaine, J.A.; Agree, C.S.; Alexander, D.; Chen, P.; Do, Q.Q.; Li, L.Y.; Lunney, E.A.; Rajapakse, R.J.; Siegel, K.; Timofeevski, S.L.; Wang, T.; Wilhite, D.M. Synthesis and SAR of 4-substituted-2-aminopyrimidines as novel c-Jun N-terminal kinase (JNK) inhibitors (2009), Bioorg. Med. Chem. Lett., 19, 2099-2102.
[Shin 2009] Shin, Y.; Chen, W.; Habel, J.; Duckett, D.; Ling, Y.Y.; Koenig, M.; He, Y.; Vojkovsky, T.; LoGrasso, P.; Kamenecka, T.M. Synthesis and SAR of piperazine amides as novel c-jun N-terminal kinase (JNK) inhibitors (2009), Bioorg. Med. Chem. Lett., 19, 3344-3347.
[Wurz 2010] Wurz, R.P.; Pettus, L.H.; Henkle, B.; Sherman, L.; Plant, M.; Miner, K.; McBride, H.J.; Wong, L.M.; Saris, C.J.; Lee, M.R.; Chmait, S.; Mohr, C.; Hsieh, F.; Tasker, A.S. Part 2: Structure-activity relationship (SAR) investigations of fused pyrazoles as potent, selective and orally available inhibitors of p38alpha mitogen-activated protein kinase (2010), Bioorg. Med. Chem. Lett., 20, 1680-1684.
[De 2009a] De, S.K.; Chen, L.H.; Stebbins, J.L.; Machleidt, T.; Riel-Mehan, M.; Dahl, R.; Chen, V.; Yuan, H.; Barile, E.; Emdadi, A.; Murphy, R.; Pellecchia, M. Discovery of 2-(5-nitrothiazol-2-ylthio)benzo[d]thiazoles as novel c-Jun N-terminal kinase inhibitors (2009), Bioorg. Med. Chem., 17, 2712-2717.
[De 2010] De, S.K.; Chen, V.; Stebbins, J.L.; Chen, L.H.; Cellitti, J.F.; Machleidt, T.; Barile, E.; Riel-Mehan, M.; Dahl, R.; Yang, L.; Emdadi, A.; Murphy, R.; Pellecchia, M. Synthesis and optimization of thiadiazole derivatives as a novel class of substrate competitive c-Jun N-terminal kinase inhibitors (2010), Bioorg. Med. Chem., 18, 590-596.
[Hyun 2010] Hyun, T.K.; Havlicek, L.; Strnad, M.; Roitsch, T. Trisubstituted purines are useful tools for developing potent plant mitogen-activated protein kinase inhibitors (2010), Biosci. Biotechnol. Biochem., 74, 553-557.
[Zhou 2009] Zhou, C.H.; Wu, X.H.; Wu, Y.Q. Nobiletin, a dietary phytochemical, inhibits vascular smooth muscle cells proliferation via calcium-mediated c-Jun N-terminal kinases pathway (2009), Eur. J. Pharmacol., 615, 55-60.
[Montalban 2010] Montalban, A.G.; Boman, E.; Chang, C.D.; Ceide, S.C.; Dahl, R.; Dalesandro, D.; Delaet, N.G.; Erb, E.; Ernst, J.; Gibbs, A.; Kahl, J.; Kessler, L.; Lundstroem, J.; Miller, S.; Nakanishi, H.; Roberts, E.; Saiah, E.; Sullivan, R.; Wang, Z.; Larson, C.J. KR-003048, a potent, orally active inhibitor of p38 mitogen-activated protein kinase (2010), Eur. J. Pharmacol., 632, 93-102.
[Karcher 2009] Karcher, S.C.; Laufer, S.A. Aza-analogue dibenzepinone scaffolds as p38 mitogen-activated protein kinase inhibitors: design, synthesis, and biological data of inhibitors with improved physicochemical properties (2009), J. Med. Chem., 52, 1778-1782.
[Aronov 2009] Aronov, A.M.; Tang, Q.; Martinez-Botella, G.; Bemis, G.W.; Cao, J.; Chen, G.; Ewing, N.P.; Ford, P.J.; Germann, U.A.; Green, J.; Hale, M.R.; Jacobs, M.; Janetka, J.W.; Maltais, F.; Markland, W.; Namchuk, M.N.; Nanthakumar, S.; Poondru, S.; Straub, J.; ter Haar, E.; Xie, X. Structure-guided design of potent and selective pyrimidylpyrrole inhibitors of extracellular signal-regulated kinase (ERK) using conformational control (2009), J. Med. Chem., 52, 6362-6368.
[Peifer 2009] Peifer, C.; Abadleh, M.; Bischof, J.; Hauser, D.; Schattel, V.; Hirner, H.; Knippschild, U.; Laufer, S. 3,4-Diaryl-isoxazoles and -imidazoles as potent dual inhibitors of p38alpha mitogen activated protein kinase and casein kinase 1delta (2009), J. Med. Chem., 52, 7618-7630.
[Koch 2010] Koch, P.; Jahns, H.; Schattel, V.; Goettert, M.; Laufer, S. Pyridinylquinoxalines and pyridinylpyridopyrazines as lead compounds for novel p38 alpha mitogen-activated protein kinase inhibitors (2010), J. Med. Chem., 53, 1128-1137.
[da Costa 2010] da Costa, S.V.; Roela, R.A.; Junqueira, M.S.; Arantes, C.; Brentani, M.M. The role of p38 mitogen-activated protein kinase in serum-induced leukemia inhibitory factor secretion by bone marrow stromal cells from pediatric myelodysplastic syndromes (2010), Leuk. Res., 34, 507-512.
[Ding 2009] Ding, H.; Zhang, A.; Wang, J.; Lu, R.; Zhang, H.; Zhang, J.; Jiang, M. Identity of an ABA-activated 46 kDa mitogen-activated protein kinase from Zea mays leaves: partial purification, identification and characterization (2009), Planta, 230, 239-251.
[Faugaret 2009] Faugaret, D.; Dauba, A.; Baron, C.; Velge-Roussel, F.; Lebranchu, Y. Mycophenolic acid inhibits p38 mitogen-activated protein kinase in human monocyte-derived dendritic cells stimulated by lipopolysaccharide (2009), Transplant. Proc., 41, 698-699.
[Choi 2015] Choi, Y.H.; Yang, D.J.; Kulkarni, A.; Moh, S.H.; Kim, K.W. Mycosporine-like amino acids promote wound healing through focal adhesion kinase (FAK) and mitogen-activated protein kinases (MAP kinases) signaling pathway in keratinocytes (2015), Mar. Drugs, 13, 7055-7066.
[Naidu 2016] Naidu, S.; Sutherland, C.; Zhang, Y.; Risco, A.; de la Vega, L.; Caunt, C.; Hastie, C.; Lamont, D.; Torrente, L.; Chowdhry, S.; Benjamin, I.; Keyse, S.; Cuenda, A.; Dinkova-Kostovaa, A. Heat shock factor 1 is a substrate for p38 mitogen-activated protein kinases (2016), Mol. Cell. Biol., 36, 2403-2417 .
[Qin 2018] Qin, W.; Li, S.; Miao, Y.; Shi, Q.; Wang, Y.; Li, J.; Chen, Z.; Wang, J.; Ling, C. Triptolide induces mitochondrial apoptosis through modulating dual specificity phosphatase 1/mitogen-activated protein kinases cascade in osteosarcoma cells (2018), Neoplasma, 65, 21-33 .